Selenium Metabolism (SMP0001908, PW001894)

Organism: Escherichia coli
Category: Metabolite Pathway / Metabolic

Reactions and transport:
1. Selenic acid + 2 Electron + 2 Hydrogen Ion => Water + Selenite; enzyme: Nitrate Reductase (narW, narY, narJ, narZ, narG, narH, napA, narI, narV, napB)
2. Transport: Selenic acid [Periplasmic Space] + Selenite [Periplasmic Space] => Selenic acid [Cytosol] + Selenite [Cytosol]; transporter: Selenite/selenate symporter (cysA, cysU, cysW)
3. 2 Hydrogen Ion + Selenite + 4 Glutathione => 2 Water + Hydroxide + Oxidized glutathione + Selenodiglutathione
4. Hydrogen Ion + NADPH + Selenodiglutathione => NADP + glutathioselenol + Glutathione
5. Water + Hydrogen Ion + NADPH + glutathioselenol <=> Hydrogen selenide + NADP + Hydroxide + Glutathione
6. Hydrogen selenide <=> hydrogen selenide ion + Hydrogen Ion
7. hydrogen selenide ion + Adenosine triphosphate => Adenosine monophosphate + Phosphate + Selenophosphate
8. glutathioselenol => Hydrogen ion + glutathioselenium
9. Water + glutathioselenium => Selenium + Glutathione

Proteins:
Sulfate/thiosulfate import ATP-binding protein cysA (cysA, P16676); Respiratory nitrate reductase 1 alpha chain (narG, P09152); Respiratory nitrate reductase 2 alpha chain (narZ, P19319); Respiratory nitrate reductase 2 beta chain (narY, P19318); Probable nitrate reductase molybdenum cofactor assembly chaperone NarW (narW, P19317); Respiratory nitrate reductase 2 gamma chain (narV, P0AF32); cytochrom c550 subunit nitrate reductase (napB, P0ABL3); Sulfate transport system permease protein cysW (cysW, P0AEB0); Respiratory nitrate reductase 1 gamma chain (narI, P11350); Respiratory nitrate reductase 1 beta chain (narH, P11349); Periplasmic nitrate reductase (napA, P33937); Nitrate reductase molybdenum cofactor assembly chaperone NarJ (narJ, P0AF26); Sulfate transport system permease protein cysT (cysU, P16701)

Metabolites:
Adenosine monophosphate; Adenosine triphosphate; Electron; Glutathione; Hydrogen Ion; Hydrogen ion; Hydrogen selenide; Hydroxide; NADP; NADPH; Oxidized glutathione; Phosphate; Selenic acid; Selenite; Selenium; Selenodiglutathione; Selenophosphate; Water; glutathioselenium; glutathioselenol; hydrogen selenide ion

Description:
The selenium metabolism begins with the introduction of selenate and selenite to the cytosol through a sulphate permease system. Once in the cell, selenate can be reduced to selenite through nitrate reductases A and Z. Selenite then interacts with glutathione and 2 hydrogen ions resulting in the release of 2 water molecules, a hydroxide molecule, a glutathione disulfide and a selenodiglutathione. The latter compound then reacts with NADPH+H resulting in the release of a NADP, a glutathione and a glutathioselenol. Glutathiolselenol can then be oxidize resulting in a a glutathiolselenol ion which can then interact with a water molecule resulting in a release of glutathion and selenium Glutathiolselenol can also react with NADPH and hydrogen ion resulting in a release of glutathione, NADP, a hydroxide molecule and a hydrogen selenide. This compound can react in a reversible reaction by being oxidized resulting in a hydrogen selenide ion . This compound can then be phosphorylated by interacting with an ATP and releasing a AMP, a phosphate and a selenophosphate.

References:
PMID 9850565, PMID 2188958, PMID 9205837, PMID 9278503, PMID 2233673, PMID 2674654, PMID 8905232, PMID 2832376, PMID 9097039